Isosorbide dinitrate Drug Metabolism (SMP0130641)

Organism: Homo sapiens
Category: Metabolite Pathway / Metabolic

Description
Isosorbide dinitrate is a drug that is not metabolized by the human body as determined by current research and biotransformer analysis. Isosorbide dinitrate passes through the liver and is then excreted from the body mainly through the kidney.

Proteins
Solute carrier organic anion transporter family member 1B1 (SLCO1B1, Q9Y6L6)

Compounds and other labels in the diagram
Isosorbide Dinitrate; Liver

References
PMID 29126136, PMID 10358072, PMID 10601278, PMID 10644574